Organism: Escherichia coli K-12 MG1655
Source: RegulonDB 14.5
Location: 1193827-1194951, reverse strand
Promoter sequences: the transcription start is the capital letter

Genes in order:
1. rluE (b1135): 23S rRNA pseudouridine2457 synthase
2. nudJ (b1134): phosphatase NudJ

Transcription units:
- rluE, nudJ. Weak evidence.

Operon: rluE-nudJ
